Regulator: MXR1
Species: Saccharomyces cerevisiae S288C
Database: Saccharomyces Genome Database
Regulator gene: YER042W, peptide-methionine-S-sulfoxide reductase

Activated targets (1):
- FES1 (YBR101C), Hsp70 nucleotide exchange factor FES1: Western blot, cellular response to oxidative stress
